Pathway figure: Determining the genetic basis for vitamin dependency
Paper: Cross-exchange of B-vitamins underpins a mutualistic interaction between Ostreococcus tauri and Dinoroseobacter shibae. Matthew B. Cooper, et al. ISME J. 2019 Feb;13(2):334-345. PMC6331578, Fig. 1
Candidate Homo sapiens genes, from OCR of the figure and alias matching: HAAO, KMO, HPSE

Caption: Determining the genetic basis for vitamin dependency. a Growth of axenic O. tauri and D. shibae (with 1% glucose) with and without various B-vitamins at stationary phase after two sub-cultures. b Schematic of biosynthetic pathways for p-aminobenzoic acid, niacin and biotin. Results of similarity sequence searches of D. shibae and O. tauri genomes for genes encoding biosynthetic enzymes for these vitamins are indicated. O. tauri encodes the gene set necessary for synthesis for p-aminobenzoic acid, niacin and biotin (), whereas D. shibae lacks a complete biosynthetic pathway for all three of these vitamins
